Phosphamidon
organism not stated, Comparative Toxicogenomics Database, MeSH D010707

Phosphamidon results in decreased activity of protein:
- ACHE (PMID 21237238)
